MNXR94692: 1,3-propanediol transporter via diffusion (extracellular to periplasm)

Reaction: propane-1,3-diol [side 1] = propane-1,3-diol [side 2]
Mass and charge balanced. Transport between compartments.
Compounds:
- propane-1,3-diol (MNXM2861; chebi:16109), C3H8O2, charge 0, SMILES OCCCO

The same reaction in each source database:
- BiGG 13PPDtex (1,3-propanediol transporter via diffusion (extracellular to periplasm)): 1,3-Propanediol [periplasm] = 1,3-Propanediol [extracellular]
- BiGG 13PPDtpp (1,3-propanediol transporter (facilitated diffusion, periplasm)): 1,3-Propanediol [cytosol] = 1,3-Propanediol [periplasm]
- BiGG EX_13ppd_e (1,3-Propanediol exchange): 1,3-Propanediol [model boundary] = 1,3-Propanediol [extracellular]
- VMH 13PPDt: Propane-1,3-diol [extracellular] => Propane-1,3-diol [cytosol]
- VMH 13PPDtex: Propane-1,3-diol [extracellular] => Propane-1,3-diol [periplasm]
- VMH 13PPDtpp: Propane-1,3-diol [periplasm] => Propane-1,3-diol [cytosol]
